Diaminopimelate/lysine biosynthesis pathways
Genomic and Biochemical Analysis of the Diaminopimelate and Lysine Biosynthesis Pathway in Verrucomicrobium spinosum: Identification and Partial Characterization of L,L-Diaminopimelate Aminotransferase and UDP-N-Acetylmuramoylalanyl-D-glutamyl-2,6-meso-Diaminopimelate Ligase. Victoria R. Nachar, et al. Front Microbiol. 2012;3:183. PMC3390587, Figure 1

Diaminopimelate/lysine biosynthesis pathways. The four variants of the diaminopimelate/lysine biosynthetic pathways starting from tetrahydrodipicolinate are denoted as (A) the succinylated or acetylated pathways, (B) the meso-diaminopimelate dehydrogenase pathway, and (C) the L,L-diaminopimelate aminotransferase (DapL) pathway. The abbreviations of the enzymes along with the enzyme reaction definitions are listed in Table .

Possible Homo sapiens genes, matched automatically to the figure's text: ADCY7, ADCY6, ADCY2, ADCY4, ADCY5, ADCY9, ADCY8, ADCY3, AKR1C1, ADCY10, ADCY1
